Pathway figure: Caffeoyl-quinate and caffeoyl-shikimate biosynthetic pathways in land plants
Paper: Identification of the first plant caffeoyl-quinate esterases in Cichorium intybus
. Antoine Mallavergne, et al. Front Plant Sci. 2025;16(NA). PMC12405362, F1

Caption: Caffeoyl-quinate and caffeoyl-shikimate biosynthetic pathways in land plants. Both compounds are derived from the core phenylpropanoid pathway generating p-coumaroyl-CoA. PAL, phenylalanine ammonia lyase; C4H, cinnamate 4-hydroxylase; 4CL, 4-coumaroyl-CoA ligase; CCR, cinnamoyl-CoA reductase; CAD, cinnamoyl alcohol dehydrogenase; HCT, hydroxycinnamoyl-CoA shikimate/quinate hydroxycinnamoyltransferase; HQT, hydroxycinnamoyl-CoA quinate/shikimate hydroxycinnamoyltransferase; C3H, p-coumarate 3-hydroxylase; C3’H, p-coumaroyl ester 3’-hydroxylase; CSE, caffeoyl-shikimate esterase; ICS, isochlorogenate synthase; CCE, chlorogenic acid condensing enzyme; CCoAOMT, caffeoyl-CoA O-methyltransferase
